Candidate Homo sapiens genes, from OCR of the figure and alias matching: HSF1, MED8

Caption: An updated metabolic network for biosynthesis of the high-value compound fucoxanthin in Phaeodactylum tricornutum.Strategies, including precursor enhancement via overexpression of MEP-pathway and carotenogenic genes, PAP-mediated xanthophyll sequestration, and manipulation of transcriptional regulators, have been used to improve fucoxanthin accumulation. The updated biosynthetic network reflects recent advances, although critical catalytic steps remain to be characterized. Engineered enzymes (highlighted in red) enhance fucoxanthin biosynthesis. Dashed lines indicate steps in which the enzymes are uncharacterized. MEP, methylerythritol phosphate pathway; GGPP, geranylgeranyl diphosphate; PSY, phytoene synthase; PDS, phytoene desaturase; ZDS, ζ-carotene desaturase; CRTISO, carotenoid cis/trans isomerase; LCYB, lycopene cyclase; BCH, carotene hydroxylase; ZEP, zeaxanthin epoxidase; VDE, violaxanthin de-epoxidase; VDL, violaxanthin de-epoxidase-like protein; ABA4, function-unknown protein in P. tricornutum; PAP, plastid lipid-associated protein; HSF, heat shock factor; MED, mediator subunit; CryP, cryptochrome
Paper: The marine diatom Phaeodactylum tricornutum as a versatile bioproduction chassis: Current progress, challenges, and perspectives. Song Wang, et al. Plant Commun. 2025 Nov 10;6(11). PMC12785164, F2
Pathway figure: An updated metabolic network for biosynthesis of the high-value compound fucoxanthin in Phaeodactylum tricornutum
